apoptosome (APAF1-CASP9 precursor)
Signalling relations curated in SPIKE. Organism: Homo sapiens.

- Complex with members: NLRP1, CYCS, CASP9, APAF1
- Upstream: TP53AIP1 activates (+) apoptosome by indirect, acting on CYCS. p53AIP1 induced down-regulation of mitochondrial DeltaPsim and release of cytochrome c from mitochondria in human ce [Matsuda 2002, PMID 12019168]
- Upstream: HSPA1A inhibits (-) apoptosome by physical interaction, acting on APAF1 [Saleh 2000, PMID 10934467]
- Upstream: HBXIP-survivin inhibits (-) apoptosome by physical interaction, acting on APAF1 [Marusawa 2003, PMID 12773388]
- Upstream: NLRP1 activates (+) apoptosome by physical interaction, acting on CYCS [Cecconi 2001, PMID 11706994]